Target genes and pathways of COL-3 and CGP-60474 in treating lung injury in COVID-19
Prediction of repurposed drugs for treating lung injury in COVID-19. Bing He, et al. ArXiv. 2020 Mar 30:arXiv:2003.14333v2. PMC7280878, F4

Target genes and pathways of COL-3 and CGP-60474 in treating lung injury in COVID-19. All pathways were significant enriched in both human COVID-19 patient lung tissues and HCC515 cells with ACE2 inhibitor inhibition. The abnormal gene expression patterns in these pathways were reversed by COL-3 and/or CGP-60474. Blue diamond: Down-regulated gene in disease; Orange diamond: Up-regulated gene in disease; Hexagon: Pathway; Blue line: Drug decreases gene expression; Orange line: drug increases gene expression; Blue/Orange line width corresponds to the ability to change gene expression; Dark green line: Interaction between gene and pathway; Diamond size: Importance of gene in the disease; Hexagon size: Importance of pathway in the disease.

Possible Homo sapiens genes, matched automatically to the figure's text: ETS1, PAK2, CDK4, BUB3, YWHAE, GSK3A, MAP2K6, YWHAZ, BCL3, HLA-B, HLA-C, GNG11, HLA-A, SNX2, HSPA1A, RHOA, CDC42, VASP, FAS, WAS, JUN, BCL2L1, EIF4G1, FLNA, CCL2, MMP3, CHD4, RAC2, TNF, PFN1, FOS, CALR, CFL1, MMP14, ARHGEF7, PXN
